MNXR164898: alkylglycerophosphoethanolamine phosphodiesterase

Reaction: an N-acylethanolamine (MNXM1108255) + a 1-O-(alk-1-enyl)-sn-3-phosphoglycerol (MNXM164419) = a 2-lyso-(N-acyl)ethanolamine plasmalogen (MNXM743741) + H2O (WATER)
Not balanced or not checked.
Compounds:
- an N-acylethanolamine (MNXM1108255; metacycM:N-Acylethanolamines), C3H6NO2*, charge 0, SMILES [*]C(=O)NCCO
- a 1-O-(alk-1-enyl)-sn-3-phosphoglycerol (MNXM164419; metacycM:1-Alkenyl-phosphoglycerol), C5H8O6P*, charge -2, SMILES [*]/C=C/OC[C@@H](O)COP(=O)([O-])[O-]
- a 2-lyso-(N-acyl)ethanolamine plasmalogen (MNXM743741; metacycM:2-Lyso-N-Acyl-Plasmalogens), C8H13NO7P*2, charge -1, SMILES [*]/C=C/OC[C@@H](O)COP(=O)([O-])OCCNC([*])=O
- H2O (WATER; mnx:WATER), H2O, charge 0, SMILES [H]O[H]
EC numbers: 3.1.4.39 (alkylglycerophosphoethanolamine phosphodiesterase)

The same reaction in each source database:
- MetaCyc RXN-20549: a 2-lyso-(N-acyl)ethanolamine plasmalogen + H2O => a 1-O-(alk-1-enyl)-sn-3-phosphoglycerol + an N-acylethanolamine + H+
